Organism: Homo sapiens

Regulation collected from pathway and interaction resources:
ESR1 (Estrogen receptor) regulates transcription of [this gene product] [HTRIdb; PMID 18414489]
FOXP3 (Forkhead box protein P3) regulates transcription of [this gene product] [HTRIdb; PMID 20554955]

Intercellular roles and location: intracellular

Target: SPATA6L
Identifier: Q8N4H0
Protein name: Spermatogenesis associated 6-like protein